Organism: Homo sapiens
Type: enzyme
Location: Membrane; Multi-pass membrane protein (Potential)
General function: Involved in hydrogen ion transmembrane transporter activity
Specific function: Vacuolar ATPase is responsible for acidifying a variety of intracellular compartments in eukaryotic cells
Domains: ATP_synt_H (PF05493)

Associated metabolites
Adenosine triphosphate; ADP; Phosphate; Water

Gene Ontology
Component: proton-transporting v-type atpase, v0 domain; proton-transporting two-sector atpase complex, proton-transporting domain; protein complex; macromolecular complex
Function: transmembrane transporter activity; substrate-specific transmembrane transporter activity; ion transmembrane transporter activity; cation transmembrane transporter activity; inorganic cation transmembrane transporter activity; monovalent inorganic cation transmembrane transporter activity; hydrogen ion transmembrane transporter activity; transporter activity
Process: nucleoside phosphate metabolic process; nucleobase, nucleoside and nucleotide metabolic process; atp hydrolysis coupled proton transport; nucleobase, nucleoside, nucleotide and nucleic acid metabolic process; cellular nitrogen compound metabolic process; nitrogen compound metabolic process; metabolic process; atp biosynthetic process; atp synthesis coupled proton transport; energy coupled proton transport, against electrochemical gradient; transport; purine nucleotide metabolic process; purine nucleotide biosynthetic process; purine nucleoside triphosphate biosynthetic process; purine ribonucleoside triphosphate biosynthetic process; establishment of localization; nucleotide metabolic process; hydrogen transport; proton transport

References
PMID 14702039, PMID 15489334, PMID 9556572, PMID 17350184

Protein: V-type proton ATPase subunit e 1 (gene ATP6V0E1, UniProt O15342, HMDBP01486, locus 5q35.1); also called V-ATPase 9.2 kDa membrane accessory protein, V-ATPase M9.2 subunit, V-ATPase subunit e 1, Vacuolar proton pump subunit e 1